A compound

[Properties]
* Formula: CH5N3O. HCl
* Exact mass: 111.0199
* Mol weight: 111.5308

Name of this compound: Semicarbazide hydrochloride
KEGG compound C19521

[Cross-references]
* CAS: 563-41-7
* PubChem: 124490193
* ChEBI: 82532
